Communicating Hydrocephalus
Organism: Homo sapiens
Source: DisGeNet, disease

Members (5):
- CCDC88C, CRPPA, HYDIN, IFT122, SIN3A